# phosphodiesterase 5A
Class: enzyme
Family: Phosphodiesterases, 3',5'-cyclic nucleotide (PDEs)
Genes: human PDE5A; mouse Pde5a; rat Pde5a

Ligands:
- Approved drug: ibudilast (inhibitor, inhibition; pIC50 4.0; human; PMID 21530250)
- Approved drug: milrinone (inhibitor, inhibition; pIC50 7.3; human)
- Approved drug: mirodenafil (inhibitor, inhibition; pIC50 9.5; human)
- Approved drug: mirodenafil (inhibitor, inhibition; pIC50 7.0; human)
- Approved drug: sildenafil (inhibitor, inhibition, selective; pIC50 8.4-9.0; human; PMID 10385692, 23137303)
- Approved drug: simenafil (inhibitor, inhibition; pIC50 9.2; human; PMID 31021628)
- Approved drug: tadalafil (inhibitor, inhibition, selective; pIC50 8.5; human; PMID 21189023)
- Approved drug: tunodafil (inhibitor, inhibition; pIC50 8.7; human; PMID 25064698)
- Approved drug: udenafil (inhibitor, inhibition; pIC50 8.1; human; PMID 12510841)
- Approved drug: vardenafil (inhibitor, inhibition, selective; pIC50 9.7; human; PMID 15837326)
- PF-00489791 (inhibitor, inhibition, selective; pIC50 9.1; human)
- SCH51866 (inhibitor, inhibition, selective; pIC50 7.2; human; PMID 8961086)
- T0156 (inhibitor, inhibition, selective; pIC50 9.5; human; PMID 12450574)
- compound 3m [PMID: 32603117] (inhibitor, inhibition; pIC50 6.4; human; PMID 32603117)
- compound 53 [PMID: 19631533] (inhibitor, inhibition, selective; pIC50 10.3; human; PMID 19631533)
- gisadenafil (inhibitor, inhibition; pIC50 8.9; human; PMID 22100260)
- icariin (inhibitor, inhibition; pIC50 5.2; human; PMID 18778098)
- icariside II (inhibitor, inhibition; PMID 31658364)
- nitrosoprodenafil (inhibitor, inhibition; human; PMID 21145686)
- zaprinast (inhibitor, inhibition, selective; pIC50 6.8; human; PMID 10385692)